MNXR181305: alcohol dehydrogenase [NAD(P)+]

Reaction: NADH (MNXM10) + (R)-(+)-citronellal (MNXM5387) = (4S)-(+)-ipsdienol (MNXM30303) + NAD(+) (MNXM8)
Not balanced or not checked.
Compounds:
- NADH (MNXM10; chebi:57945), C21H27N7O14P2, charge -2, SMILES NC(=O)C1=CN([C@@H]2O[C@H](COP(=O)([O-])OP(=O)([O-])OC[C@H]3O[C@@H](N4C=NC5=C4N=CN=C5N)[C@H](O)[C@@H]3O)[C@@H](O)[C@H]2O)C=CC1
- (R)-(+)-citronellal (MNXM5387; chebi:299), C10H18O, charge 0, SMILES CC(C)=CCC[C@@H](C)CC=O
- (4S)-(+)-ipsdienol (MNXM30303; metacycM:CPD-8834), C10H16O, charge 0, SMILES C=CC(=C)C[C@H](O)C=C(C)C
- NAD(+) (MNXM8; chebi:57540), C21H26N7O14P2, charge -1, SMILES NC(=O)C1=CC=C[N+]([C@@H]2O[C@H](COP(=O)([O-])OP(=O)([O-])OC[C@H]3O[C@@H](N4C=NC5=C4N=CN=C5N)[C@H](O)[C@@H]3O)[C@@H](O)[C@H]2O)=C1
EC numbers: 1.1.1.71 (alcohol dehydrogenase [NAD(P)(+)])

The same reaction in each source database:
- ModelSEED rxn35970 (alcohol dehydrogenase [NAD(P)+]; ALCOHOL-DEHYDROGENASE-NADP+-RXN.c.metaexp.CPD-12885_CPD-8834_NAD_NADH; alcohol dehydrogenase [NAD(P)]; alcohol:NAD(P)+ oxidoreductase; aldehyde reductase (NADPH/NADH); retinal reductase): NAD + 3 H+ + (-)-ipsdienol = NADH + (R)-(+)-Citronellal
